Glycosides
organism not stated, Comparative Toxicogenomics Database, MeSH D006027

Glycosides metabolite results in increased expression of protein:
- NOS2 (PMID 23756126)
